L-methionine biosynthesis via de novo pathway in Serratia marcescens

Class: Amino-acid biosynthesis

Sub-pathway: L-homoserine from L-aspartate
Step 1 of 3: Bifunctional aspartokinase/homoserine dehydrogenase 1, gene thrA, UniProt P27725, EC 2.7.2.4, 1.1.1.3
  L-aspartate 4-semialdehyde + NADPH + H(+) => L-homoserine + NADP(+) [RHEA:15761]
  L-aspartate 4-semialdehyde + NADH + H(+) => L-homoserine + NAD(+) [RHEA:15757]
  L-aspartate + ATP => 4-phospho-L-aspartate + ADP [RHEA:23776]
  Cofactors: a metal cation
  Regulation: The enzyme activities are regulated allosterically by L-threonine.
  Evidence for the pathway: by similarity
Step 3 of 3: Bifunctional aspartokinase/homoserine dehydrogenase 1, gene thrA, UniProt P27725, EC 2.7.2.4, 1.1.1.3
  L-aspartate 4-semialdehyde + NADPH + H(+) => L-homoserine + NADP(+) [RHEA:15761]
  L-aspartate 4-semialdehyde + NADH + H(+) => L-homoserine + NAD(+) [RHEA:15757]
  L-aspartate + ATP => 4-phospho-L-aspartate + ADP [RHEA:23776]
  Cofactors: a metal cation
  Regulation: The enzyme activities are regulated allosterically by L-threonine.
  Evidence for the pathway: by similarity
